# (R)-2-Alkyl-3-oxoalkanoate
KEGG compound C21651
Also called: (2R)-2-Alkyl-3-oxoalkanoate

[Properties]
  Formula: C3H2O3R2

[Reactions]
  (2R,3S)-2-Alkyl-3-hydroxyalkanoate + NADP+ <=> (R)-2-Alkyl-3-oxoalkanoate + NADPH + H+ (R11774, EC 1.1.1.412)
  2 Acyl-CoA + H2O <=> (R)-2-Alkyl-3-oxoalkanoate + 2 CoA (R11958, EC 2.3.3.20)

[Comment]
  Generic compound in reaction hierarchy

[Cross-references]
  PubChem: 350078228
